JIP5 (SGD:S000006373)
Organism: Saccharomyces cerevisiae S288C
Type: Gene Ontology causal activity model

Annotated activities:
- JIP5 acts in ribosomal large subunit biogenesis [mutant phenotype: PMID 19806183]
- JIP5 has no recorded molecular function [no data found: GO_REF:0000015]
Other statements:
- JIP5 (located in nucleolus) [high throughput direct assay: PMID 14690591]
- JIP5 (located in nucleus) [high throughput direct assay: PMID 14690591]